Pathway figure: Correlation between CRISPR KO and CRISPRa screen gene hits within certain pathways
Paper: PMC10586807
Automatic matches of the figure's words to Homo sapiens gene names (unchecked): TNF, CFLAR, MAPK1, RIPK1, TNFRSF1A, ICAM1, ATG3, PIK3C3, MTOR, ATG10, ATG13, WNT3A, CCND1, BTRC, AXIN1, AJUBA, PTPN2, SOCS1, JAK2, STAT1
